Relations of Homo sapiens CLEC2A in Comparative Toxicogenomics Database, through Pathway Commons
Gene-to-gene relations here were derived automatically, often by joining two papers through a shared chemical. They need not mean that one gene acts on the other.

CLEC2A has its state changed by CXCL8 [PMID 25435355, 28238931]; HSPA1A [PMID 25435355, 31730894].
CLEC2A is affected by 2-palmitoylglycerol [PMID 37199045]; Lactic Acid [PMID 30851411]; benzo[a]pyrene [PMID 25435355, 27901495]; copper(II) sulfate [PMID 19549813].